Jann_1459 regulon
Paracoccus denitrificans PD1222, RegPrecise 3

Biological process: Sugar utilization
Regulator family: LacI
Regulator locus tag: Pden_4766
Regulog: Jann_1459 - Rhodobacterales
Regulator type: Transcription factor
Regulation mode: repressor
Size: 6 genes in 2 operons
Method: comparative genomics reconstruction; positions are relative to the first gene's start codon

Regulated operons:
- Jann_1459. Site: GTCTGCAATCGATTGCAAAC at -62 (score 4.9). Genes: Jann_1459 (Pden_4766): Transcriptional regulator, LacI family.
- COG1082-COG0673-SMb20718-SMb20719-SMb20720. Site: GTTTGCAATCGATTGCAGAC at -54 (score 4.9). Genes: COG1082 (Pden_4767): Sugar phosphate isomerases/epimerases; COG0673 (Pden_4768): Predicted dehydrogenases and related proteins; SMb20718 (Pden_4769): Sugar ABC transport system, ATP-binding protein; SMb20719 (Pden_4770): SugarABC transport system, inner membrane protein; SMb20720 (Pden_4771): Sugar ABC transport system, substrate-binding protein.
